Organism: Burkholderia vietnamiensis (strain G4 / LMG 22486) (Burkholderia cepacia (strain R1808))

Sub-pathway: L-serine from 3-phospho-D-glycerate
Step 2 of 3: Phosphoserine aminotransferase, gene serC (Bcep1808_0963), UniProt A4JCH1, EC 2.6.1.52
  O-phospho-L-serine + 2-oxoglutarate = 3-phosphooxypyruvate + L-glutamate [RHEA:14329]
  4-(phosphooxy)-L-threonine + 2-oxoglutarate = (R)-3-hydroxy-2-oxo-4-phosphooxybutanoate + L-glutamate [RHEA:16573]
  Cofactors: pyridoxal 5'-phosphate
  Location: Cytoplasm
  Evidence for the pathway: by sequence model

Pathway: L-serine biosynthesis (amino-acid biosynthesis) in Burkholderia vietnamiensis (strain G4 / LMG 22486) (Burkholderia cepacia (strain R1808)).
